Compound: CO2 (part 3 of 3)
KEGG compound C00011

Reactions:
- Pyruvate + CoA + Oxidized flavodoxin <=> Acetyl-CoA + CO2 + Reduced flavodoxin (R10866, EC 1.2.8.1, 1.2.7.-)
- C20913 <=> C20914 + CO2 (R10887, EC 4.1.1.-)
- Xanthine + 2-Oxoglutarate + Oxygen <=> Urate + Succinate + CO2 (R10920, EC 1.14.11.48)
- Prephenate <=> 3-[(4R)-4-Hydroxycyclohexa-1,5-dien-1-yl]-2-oxopropanoate + CO2 (R10934, EC 4.1.1.100)
- 3-(Methylthio)acryloyl-CoA + 2 H2O <=> Acetaldehyde + Methanethiol + CoA + CO2 (R10936, EC 4.2.1.155)
- 10 Malonyl-CoA <=> Tetracenomycin F2 + 10 CoA + 10 CO2 + 2 H2O (R10960, EC 2.3.1.235)
- 5 Malonyl-CoA <=> 1,3,6,8-Naphthalenetetrol + 5 CoA + 5 CO2 + H2O (R10965, EC 2.3.1.233)
- 3 Malonyl-CoA <=> Phloroglucinol + 3 CoA + 3 CO2 (R10967, EC 2.3.1.253)
- L-Serine + NADP+ <=> Aminoacetaldehyde + CO2 + NADPH + H+ (R10984, EC 1.1.1.276)
- L-Serine + NAD+ <=> Aminoacetaldehyde + CO2 + NADH + H+ (R10986, EC 1.1.1.387)
- 2-Oxobutanoate + Thiamin diphosphate <=> 2-(alpha-Hydroxypropyl)thiamine diphosphate + CO2 (R10996, EC 1.2.4.4)
- 5-Methylcytosine in DNA + 2-Oxoglutarate + Oxygen <=> 5-Hydroxymethylcytosine in DNA + Succinate + CO2 (R11030, EC 1.14.11.80, 1.14.11.-)
- UMP + 2-Oxoglutarate + Oxygen <=> 5'-Dehydrouridine + Succinate + CO2 + Orthophosphate (R11053, EC 1.14.11.49)
- trans-Cinnamate <=> Styrene + CO2 (R11070, EC 4.1.1.102)
- Ferulate <=> 4-Vinylguaiacol + CO2 (R11071, EC 4.1.1.102)
- (S)-Malate <=> (S)-Lactate + CO2 (R11074, EC 4.1.1.101)
- 5-Phospho-alpha-D-ribose 1-diphosphate + 4-Hydroxybenzoate <=> 4-(beta-D-Ribofuranosyl)phenol 5'-phosphate + CO2 + Diphosphate (R11102, EC 2.4.2.54)
- 7-Chloro-L-tryptophan + Oxygen <=> Monodechloroaminopyrrolnitrin + CO2 + 2 H2O (R11105)
- Chromopyrrolate + 2 Oxygen + 2 NADH + 3 H+ <=> K-252c + 2 CO2 + 3 H2O + 2 NAD+ (R11121, EC 1.13.12.-)
- Acetyl-CoA + 5 Malonyl-CoA + 3 NADPH + 3 H+ <=> 5-Methyl-1-naphthoate + 6 CoA + 5 CO2 + 4 H2O + 3 NADP+ (R11124, EC 2.3.1.236)
- Acetyl-CoA + 5 Malonyl-CoA + 2 NADPH + 2 H+ <=> 2-Hydroxy-5-methyl-1-naphthoate + 6 CoA + 5 CO2 + 3 H2O + 2 NADP+ (R11125, EC 2.3.1.237)
- Deoxyviolaceinic acid + Oxygen <=> Deoxyviolacein + CO2 + H2O (R11133)
- Violaceinic acid + Oxygen <=> Violacein + CO2 + H2O (R11136)
- Pyruvate + trans-2-Octenal <=> (S)-3-Acetyloctanal + CO2 (R11141, EC 2.2.1.12)
- CO + Quinone + H2O <=> CO2 + Hydroquinone (R11168, EC 1.2.5.3)
- 4-Hydroxyisophthalate + Oxygen + NADH + H+ <=> 3,4-Dihydroxybenzoate + H2O + NAD+ + CO2 (R11197, EC 1.14.13.-)
- 4-Hydroxyisophthalate + Oxygen + NADPH + H+ <=> 3,4-Dihydroxybenzoate + H2O + NADP+ + CO2 (R11198, EC 1.14.13.-)
- Dihydroanhydropodorhizol + 2-Oxoglutarate + Oxygen <=> Deoxypodophyllotoxin + Succinate + CO2 + H2O (R11210, EC 1.14.20.8)
- 4-Amino-5-hydroxymethyl-2-methylpyrimidine diphosphate + 2-[(2R,5Z)-2-Carboxy-4-methylthiazol-5(2H)-ylidene]ethyl phosphate <=> Diphosphate + Thiamin monophosphate + CO2 (R11312, EC 2.5.1.3)
- Validamycin A + 2-Oxoglutarate + Oxygen <=> Validamycin B + Succinate + CO2 (R11340, EC 1.14.11.52)
- DNA 6-methylaminopurine + 2-Oxoglutarate + Oxygen <=> DNA adenine + Formaldehyde + Succinate + CO2 (R11345, EC 1.14.11.51)
- 5-Methylphenazine-1-carboxylate + NADH + Oxygen <=> Pyocyanine + NAD+ + CO2 + H2O (R11346, EC 1.14.13.218)
- 2,6-Dihydroxybenzoate <=> Resorcinol + CO2 (R11353, EC 4.1.1.103)
- Acetyl-CoA + 3 Malonyl-CoA + Acyl-carrier protein <=> Orsellinate-[acp] + 4 CoA + 3 CO2 + H2O (R11412, EC 2.3.1.-)
- 8 Malonyl-CoA + 7 NADPH + 7 H+ + Acyl-carrier protein <=> 3-Hydroxyhexadeca-4,6,8,10,12,14-hexaenoyl-[acp] + 8 CoA + 8 CO2 + 6 H2O + 7 NADP+ (R11435)
- 3-Hydroxyhexadeca-4,6,8,10,12,14-hexaenoyl-[acp] <=> 1,3,5,7,9,11,13-Pentadecaheptaene + CO2 + Acyl-carrier protein (R11436)
- 2 Malonyl-CoA + Acyl-carrier protein + 2 NADPH + 2 H+ + S-Adenosyl-L-methionine <=> (S)-2-Methylbutanoyl-[acp] + 2 CoA + 2 CO2 + 2 NADP+ + S-Adenosyl-L-homocysteine + H2O (R11445, EC 2.3.1.244)
- Eicosanoyl-CoA + 4 Methylmalonyl-CoA + 8 NADPH + 8 H+ + Acyl-carrier protein <=> C32-Mycocerosyl-[acp] + 5 CoA + 4 CO2 + 8 NADP+ + 4 H2O (R11450, EC 2.3.1.111)
- Stearoyl-CoA + 3 Methylmalonyl-CoA + 6 NADPH + 6 H+ + Acyl-carrier protein <=> C27-Mycolipanoyl-[acp] + 4 CoA + 3 CO2 + 6 NADP+ + 3 H2O (R11451, EC 2.3.1.252)
- dTDP-D-glucuronate + NAD+ <=> dTDP-4-oxo-alpha-D-xylose + CO2 + NADH + H+ (R11472, EC 1.1.1.-)
- Malonamoyl-[acyl-carrier protein] + 8 Malonyl-CoA <=> 18-Carbamoyl-3,5,7,9,11,13,15,17-octaoxooctadecanoyl-[acp] + 8 CO2 + 8 CoA (R11516, EC 2.3.1.260)
- Fe-coproporphyrin III + 2 Hydrogen peroxide <=> Heme + 2 CO2 + 4 H2O (R11522, EC 1.3.98.5)
- Feruloyl-CoA + 2-Oxoglutarate + Oxygen <=> 6-Hydroxyferuloyl-CoA + Succinate + CO2 (R11549, EC 1.14.11.61)
- (1R,6R)-1,4,5,5a,6,9-Hexahydrophenazine-1,6-dicarboxylate + Oxygen <=> (1R,10aS)-1,4,10,10a-Tetrahydrophenazine-1-carboxylate + Hydrogen peroxide + CO2 (R11570)
- (1R)-1,4,5,10-Tetrahydrophenazine-1-carboxylate + Oxygen <=> 5,10-Dihydrophenazine + Hydrogen peroxide + CO2 (R11572)
- Phenazine-1-carboxylate + NADH + Oxygen + H+ <=> 1-Hydroxyphenazine + NAD+ + CO2 + H2O (R11578, EC 1.14.13.218)
- 2-Methylpropanoyl-CoA + 3 Malonyl-CoA <=> 4 CoA + 3 CO2 + Phlorisobutyrophenone (R11584, EC 2.3.1.156)
- S-Anthraniloyl-L-cysteinyl-protein + Malonyl-CoA <=> (2-Aminobenzoyl)acetyl-CoA + CO2 + S-Anthraniloyl-L-cysteinyl-protein (R11587, EC 2.3.1.262)
- Anthraniloyl-CoA + Malonyl-CoA <=> (2-Aminobenzoyl)acetyl-CoA + CoA + CO2 (R11588, EC 2.3.1.262)
- S-Octanoyl-L-cysteinyl-protein + (2-Aminobenzoyl)acetate <=> 1-(2-Aminophenyl)decane-1,3-dione + CO2 + L-Cysteinyl-protein (R11589, EC 2.3.1.230)
- Ribonucleoside triphosphate + Formate <=> Deoxynucleoside triphosphate + CO2 + H2O (R11592, EC 1.1.98.6)
- L-Proline + 2-Oxoglutarate + Oxygen <=> cis-4-Hydroxy-L-proline + Succinate + CO2 (R11594, EC 1.14.11.56)
- 4-Hydroxybenzoyl-[acp] + 8 Malonyl-CoA + 16 NADPH + 16 H+ <=> 17-(4-Hydroxyphenyl)heptadecanoyl-[acp] + 8 CO2 + 8 CoA + 16 NADP+ + 8 H2O (R11615, EC 2.3.1.261)
- 4-Hydroxybenzoyl-[acp] + 9 Malonyl-CoA + 18 NADPH + 18 H+ <=> 19-(4-Hydroxyphenyl)nonadecanoyl-[acp] + 9 CO2 + 9 CoA + 18 NADP+ + 9 H2O (R11616, EC 2.3.1.261)
- GTP + Formate <=> dGTP + CO2 + H2O (R11633, EC 1.1.98.6)
- ATP + Formate <=> dATP + CO2 + H2O (R11634, EC 1.1.98.6)
- UTP + Formate <=> dUTP + CO2 + H2O (R11635, EC 1.1.98.6)
- CTP + Formate <=> dCTP + CO2 + H2O (R11636, EC 1.1.98.6)
- L-Polyhomomethionine + 2 [Reduced NADPH---hemoprotein reductase] + 2 Oxygen <=> omega-(Methylthio)-(E)-alkanal oxime + 2 [Oxidized NADPH---hemoprotein reductase] + CO2 + 3 H2O (R11646, EC 1.14.14.42)
- L-N,N-Dihydroxypolyhomomethionine <=> omega-(Methylthio)-(E)-alkanal oxime + CO2 + H2O (R11649, EC 1.14.14.42)
- Dodecanoic acid + Malonyl-CoA + Glycine <=> 4-Keto-2-undecylpyrroline + 2 H2O + 2 CO2 + CoA (R11664)
- Pyrrolyl-2-carboxyl-S-[acyl-carrier protein] + Malonyl-CoA + L-Serine <=> 4-Hydroxy-2,2'-bipyrrole-5-methanol + CoA + Acyl-carrier protein + 2 CO2 + H2O (R11667)
- 3-Dehydro-4-phospho-L-erythronate <=> Glycerone phosphate + CO2 (R11716, EC 4.1.1.104)
- 3-Dehydro-4-phospho-D-erythronate <=> Glycerone phosphate + CO2 (R11717, EC 4.1.1.104)
- 4-Phospho-D-threonate + NAD+ <=> Glycerone phosphate + NADH + CO2 + H+ (R11724, EC 1.1.1.408)
- 4-Phospho-D-erythronate + NAD+ <=> Glycerone phosphate + CO2 + NADH + H+ (R11726, EC 1.1.1.409)
- Formylmethanofuran + 2 Oxidized ferredoxin + H2O <=> Methanofuran + 2 Reduced ferredoxin + CO2 + 2 H+ (R11743, EC 1.2.7.12)
- trans-Aconitate <=> Itaconate + CO2 (R11749, EC 4.1.1.113)
- 2-(L-Cystein-S-yl)-2-(1H-indol-3-yl)acetonitrile + 2 [Reduced NADPH---hemoprotein reductase] + 2 Oxygen <=> Camalexin + Hydrogen cyanide + CO2 + 2 [Oxidized NADPH---hemoprotein reductase] + 4 H2O (R11813, EC 1.14.19.52)
- (R)-Dihydrocamalexate + [Reduced NADPH---hemoprotein reductase] + Oxygen <=> Camalexin + CO2 + [Oxidized NADPH---hemoprotein reductase] + 2 H2O (R11815, EC 1.14.19.52)
- 2 Formate + NAD+ + 2 Oxidized ferredoxin <=> 2 CO2 + NADH + H+ + 2 Reduced ferredoxin (R11818, EC 1.17.1.11)
- Long-chain fatty acid + hn <=> Long-chain alkane + CO2 (R11915, EC 4.1.1.106)
- 3,4-Dihydroxy-L-phenylalanine + Oxygen + H2O <=> 3,4-Dihydroxyphenylacetaldehyde + CO2 + Ammonia + Hydrogen peroxide (R11916, EC 4.1.1.107)
- L-Tyrosine + Oxygen + H2O <=> 4-Hydroxyphenylacetaldehyde + CO2 + Ammonia + Hydrogen peroxide (R11917, EC 4.1.1.108)
- L-Phenylalanine + Oxygen + H2O <=> Phenylacetaldehyde + CO2 + Ammonia + Hydrogen peroxide (R11918, EC 4.1.1.109)
- 4-Hydroxy-L-tryptophan <=> 4-Hydroxytryptamine + CO2 (R11932, EC 4.1.1.105)
- Coenzyme B + Coenzyme M + 2 Reduced ferredoxin + 2 CO2 + 2 H+ <=> Coenzyme M 7-mercaptoheptanoylthreonine-phosphate heterodisulfide + 2 Oxidized ferredoxin + 2 Formate (R11944, EC 1.8.98.6)
- Ornithine lipid + 2-Oxoglutarate + Oxygen <=> 2-Hydroxyornithine lipid + Succinate + CO2 (R11948, EC 1.14.11.58)
- L-Glutamate + FMN + Oxygen + H2O + 3 Acceptor <=> 2-Oxoglutarate + 8-Amino-8-demethylriboflavin 5'-phosphate + CO2 + 3 Reduced acceptor (R11960, EC 2.6.1.114)
- L-Glutamate + 8-Carboxy-8-demethylriboflavin 5'-phosphate + H2O + 2 Acceptor <=> 2-Oxoglutarate + 8-Amino-8-demethylriboflavin 5'-phosphate + CO2 + 2 Reduced acceptor (R11963, EC 2.6.1.114)
- (2R,3S,4S)-Leucoanthocyanidin + 2-Oxoglutarate + Oxygen <=> (4S)- 2,3-Dehydroflavan-3,4-diol + Succinate + CO2 + H2O (R11991, EC 1.14.20.4)
- (2R,3S,4S)-Leucoanthocyanidin + 2-Oxoglutarate + Oxygen + H+ <=> Anthocyanidin with a 3-hydroxy group + Succinate + CO2 + 2 H2O (R11993, EC 1.14.20.4)
- Siroheme <=> 12,18-Didecarboxysiroheme + 2 CO2 (R12000, EC 4.1.1.111)
- Fe-coproporphyrin III + 2 S-Adenosyl-L-methionine <=> Heme + 2 CO2 + 2 5'-Deoxyadenosine + 2 L-Methionine (R12002, EC 1.3.98.6)
- 4-Hydroxybenzoate + 2 NADPH + 2 Bromide + 2 Oxygen + 4 H+ <=> 2,4-Dibromophenol + 2 NADP+ + CO2 + 4 H2O (R12013, EC 1.14.19.55)
- 3-Bromo-4-hydroxybenzoate + NADPH + Bromide + Oxygen + 2 H+ <=> 2,4-Dibromophenol + NADP+ + CO2 + 2 H2O (R12016, EC 1.14.19.55)
- 3,4-Dihydroxybenzoate + 2 NADPH + 2 Bromide + 2 Oxygen + 4 H+ <=> 3,5-Dibromobenzene-1,2-diol + 2 NADP+ + CO2 + 4 H2O (R12018, EC 1.14.19.55)
- 3-Bromo-4,5-dihydroxybenzoate + NADPH + Bromide + Oxygen + 2 H+ <=> 3,5-Dibromobenzene-1,2-diol + NADP+ + CO2 + 2 H2O (R12020, EC 1.14.19.55)
- Anthraniloyl-CoA + 2 Malonyl-CoA <=> 2-Methylquinolin-4-ol + 3 CO2 + 3 CoA (R12049, EC 2.3.1.-)
- (2S)-3-(4-Hydroxyphenyl)-2-isocyanopropanoate + 2-Oxoglutarate + Oxygen <=> 4-[(E)-2-Isocyanoethenyl]phenol + Succinate + 2 CO2 + H2O (R12076, EC 1.14.20.10)
- (2S)-3-(4-Hydroxyphenyl)-2-isocyanopropanoate + 2-Oxoglutarate + Oxygen <=> (2E)-3-(4-Hydroxyphenyl)-2-isocyanoprop-2-enoate + Succinate + CO2 + H2O (R12081, EC 1.14.20.9)
- (2S)-3-(1H-Indol-3-yl)-2-isocyanopropanoate + 2-Oxoglutarate + Oxygen <=> 3-[(Z)-2-Isocyanoethenyl]-1H-indole + Succinate + 2 CO2 + H2O (R12082, EC 1.14.20.11)
- (2S)-3-(1H-Indol-3-yl)-2-isocyanopropanoate + 2-Oxoglutarate + Oxygen <=> 3-[(E)-2-Isocyanoethenyl]-1H-indole + Succinate + 2 CO2 + H2O (R12083, EC 1.14.20.12)
- Delta9-Tetrahydrocannabinolate <=> Dronabinol + CO2 (R12102)
- Cannabidiolic acid <=> Cannabidiol + CO2 (R12103)
- Dihydro-4-coumaroyl-CoA + 3 Malonyl-CoA <=> Phloretin + 4 CoA + 3 CO2 (R12117, EC 2.3.1.74)
- Hapalindole U + 2-Oxoglutarate + Oxygen + Cl- <=> Hapalindole G + Succinate + CO2 + H2O (R12165, EC 1.14.20.14)
- 12-epi-Fischerindole U + 2-Oxoglutarate + Oxygen + Cl- <=> 12-epi-Fischerindole G + Succinate + CO2 + H2O (R12166, EC 1.14.20.14)
- L-Threonyl-[L-threonyl-carrier protein] + 2-Oxoglutarate + Oxygen + Cl- <=> 4-Chloro-L-threonyl-[L-threonyl-carrier protein] + Succinate + CO2 + H2O (R12176, EC 1.14.20.15)
- KDO2-lipid A + 2-Oxoglutarate + Oxygen <=> (S)-2-Hydroxymyristate-modified lipid A + Succinate + CO2 (R12210, EC 1.14.11.-)
- Oxaloacetate + 2 Sodium cation <=> Pyruvate + CO2 + 2 Sodium cation (R12212, EC 7.2.4.2)
- Glutarate + 2-Oxoglutarate + Oxygen <=> (S)-2-Hydroxyglutarate + Succinate + CO2 (R12216, EC 1.14.11.64)
- Scopoletin + 2-Oxoglutarate + Oxygen <=> Fraxetin + Succinate + CO2 (R12222, EC 1.14.11.60)
- Phytyl diphosphate + 2-Carboxy-1,4-naphthoquinone <=> 2-Phytyl-1,4-naphthoquinone + Diphosphate + CO2 (R12255, EC 2.5.1.130)
- cis-3-Alkyl-4-alkyloxetan-2-one <=> cis-Alkene + CO2 (R12257, EC 4.1.1.114)
- Indole-3-acetate <=> Skatole + CO2 (R12303, EC 4.1.1.115)
- D-Ornithine <=> Putrescine + CO2 (R12304, EC 4.1.1.116)
- D-Lysine <=> Cadaverine + CO2 (R12305, EC 4.1.1.116)
- p-Coumaroyl-CoA + 2-Oxoglutarate + Oxygen <=> 2,4-Dihydroxycinnamoyl-CoA + Succinate + CO2 (R12306, EC 1.14.11.62)
- 2-[(L-Alanin-3-ylcarbamoyl)methyl]-2-hydroxybutanedioate <=> 2-[(2-Aminoethylcarbamoyl)methyl]-2-hydroxybutanedioate + CO2 (R12309, EC 4.1.1.117)
- Protein lysine + 2-Oxoglutarate + Oxygen <=> [Protein]-(3S)-3-hydroxy-L-lysine + Succinate + CO2 (R12315, EC 1.14.11.63)
- Acetyl-CoA + n Malonyl-CoA + n NADPH + n NADH + 2n H+ <=> Long-chain acyl-CoA + n CoA + n CO2 + n NADP+ + n NAD+ + n H2O (R12328, EC 2.3.1.-)
- Urea-1,3-dicarboxylate <=> Urea-1-carboxylate + CO2 (R12334)
- 1-Carboxybiuret <=> Biuret + CO2 (R12335)
- 6 Malonyl-CoA + 5 NADPH + NADH + 6 H+ <=> (2E,5S,6E,8E,10E)-5-Hydroxydodeca-2,6,8,10-tetraenal + 6 CoA + 5 NADP+ + NAD+ + 6 CO2 + 4 H2O (R12337, EC 2.3.1.281)
- 3beta-Hydroxy-4alpha-methylsteroid-4beta-carboxylate + NAD+ <=> 4alpha-Methyl-3-oxosteroid + NADH + CO2 + H+ (R12361, EC 1.1.1.417)
- 3beta-Hydroxy-4alpha-methylsteroid-4beta-carboxylate + NADP+ <=> 4alpha-Methyl-3-oxosteroid + NADPH + CO2 + H+ (R12362, EC 1.1.1.417)
- 3beta-Hydroxysteroid-4alpha-carboxylate + NAD+ <=> 3-Oxosteroid + NADH + CO2 + H+ (R12366, EC 1.1.1.170, 1.1.1.418)
- 3beta-Hydroxy-4beta,14alpha-dimethyl-9beta,19-cyclo-5alpha-ergost-24(24(1))-en-4alpha-carboxylate + NAD+ <=> Cycloeucalenone + NADH + CO2 + H+ (R12371, EC 1.1.1.418)
- 3beta-Hydroxyergosta-7,24(24(1))-dien-4alpha-carboxylate + NAD+ <=> Episterone + NADH + CO2 + H+ (R12375, EC 1.1.1.418)
- 4alpha-Carboxy-stigmasta-7,24(24(1))-dien-3beta-ol + NAD+ <=> Avenastenone + NADH + CO2 + H+ (R12376, EC 1.1.1.418)
- 8 (S)-Methylmalonyl-CoA + Palmitoyl-[(hydroxy)phthioceranic acid synthase] + 16 NADPH + 16 H+ <=> 8 CoA + C40-Phthioceranyl-[(hydroxy)phthioceranic acid synthase] + 16 NADP+ + 8 CO2 + 8 H2O (R12380, EC 2.3.1.287)
- 7 (S)-Methylmalonyl-CoA + Palmitoyl-[(hydroxy)phthioceranic acid synthase] + 14 NADPH + 14 H+ <=> 7 CO2 + C37-Phthioceranyl-[(hydroxy)phthioceranic acid synthase] + 14 NADP+ + 7 CoA + 7 H2O (R12381, EC 2.3.1.287)
- 4alpha-Carboxy-5alpha-cholesta-8,24-dien-3beta-ol + NADP+ <=> Zymosterone + NADPH + H+ + CO2 (R12404, EC 1.1.1.170)
- 3beta-Hydroxysteroid-4alpha-carboxylate + NADP+ <=> 3-Oxosteroid + CO2 + NADPH + H+ (R12406, EC 1.1.1.170)
- L-Lysine + 2-Oxoglutarate + Oxygen + Cl- + H+ <=> 4-Chloro-L-lysine + Succinate + CO2 + H2O (R12407, EC 1.14.20.-)
- gamma-L-Glutamyl-L-propargylglycine + 2-Oxoglutarate + Oxygen <=> L-gamma-Glutamyl-(3R)-L-beta-ethynylserine + Succinate + CO2 (R12411, EC 1.14.11.-)
- Methylphosphonate + 2-Oxoglutarate + Oxygen <=> Hydroxymethylphosphonate + Succinate + CO2 (R12452, EC 1.14.11.71)
- Fe-coproporphyrin III + Hydrogen peroxide <=> Harderoheme III + CO2 + 2 H2O (R12454, EC 1.3.98.5)
- Harderoheme III + Hydrogen peroxide <=> Heme + CO2 + 2 H2O (R12455, EC 1.3.98.5)
- Protein N6,N6,N6-trimethyl-L-lysine + 2 2-Oxoglutarate + 2 Oxygen <=> Protein N6-methyl-L-lysine + 2 Succinate + 2 Formaldehyde + 2 CO2 (R12459, EC 1.14.11.66, 1.14.11.68)
- Protein N6,N6,N6-trimethyl-L-lysine + 2-Oxoglutarate + Oxygen <=> Protein N6,N6-dimethyl-L-lysine + Succinate + Formaldehyde + CO2 (R12460, EC 1.14.11.66, 1.14.11.67)
- Protein N6,N6,N6-trimethyl-L-lysine + 3 2-Oxoglutarate + 3 Oxygen <=> Protein lysine + 3 Succinate + 3 Formaldehyde + 3 CO2 (R12461, EC 1.14.11.67)
- 4-Nitrobenzoyl-CoA + Malonyl-CoA + 4 (S)-Methylmalonyl-CoA + 4 NADPH + 4 H+ <=> Demethylluteothin + 5 CO2 + 6 CoA + 4 NADP+ + 3 H2O (R12467, EC 2.3.1.289)
- 4-Nitrobenzoyl-CoA + Malonyl-CoA + 6 (S)-Methylmalonyl-CoA + 6 NADPH + 6 H+ <=> Demethyldeoxyspectinabilin + 7 CO2 + 8 CoA + 6 NADP+ + 5 H2O (R12468, EC 2.3.1.290)
- Isophthalyl-CoA <=> Benzoyl-CoA + CO2 (R12486, EC 4.1.1.118)
- Indole-3-acetate + 2-Oxoglutarate + Oxygen <=> 2-Oxoindole-3-acetate + Succinate + CO2 (R12501, EC 1.14.11.-)
- Phenylacetic acid <=> Toluene + CO2 (R12504, EC 4.1.1.119)
- 7-Deoxycylindrospermopsin + 2-Oxoglutarate + Oxygen <=> Cylindrospermopsin + Succinate + CO2 (R12509, EC 1.14.11.70)
- 7-Deoxycylindrospermopsin + 2-Oxoglutarate + Oxygen <=> 7-epi-Cylindrospermopsin + Succinate + CO2 (R12510, EC 1.14.11.70)
- 4-Amino-4-deoxyprephenate + NAD+ <=> 3-(4-Aminophenyl)pyruvate + NADH + CO2 + H+ (R12523, EC 1.3.1.121)
- (2R)-2-Hydroxy fatty acid + Oxygen <=> Fatty acid + H2O + CO2 (R12585, EC 1.14.18.12)
- 3-Oxoisoapionate <=> L-Erythrulose + CO2 (R12609, EC 4.1.1.120)
- 3-Oxoisoapionate 4-phosphate <=> Erythrulose 1-phosphate + CO2 (R12610, EC 4.1.1.121)
- [2-(Trimethylamino)ethyl]phosphonate + 2-Oxoglutarate + Oxygen <=> [(1R)-1-Hydroxy-2-(trimethylamino)ethyl]phosphonate + Succinate + CO2 (R12615, EC 1.14.11.72)
- Methylureidoacrylate + H2O <=> Methylaminoacrylate + CO2 + Ammonia (R12623, EC 3.5.1.110)
- Ureidoacrylate + H2O <=> Aminoacrylate + CO2 + Ammonia (R12625, EC 3.5.1.110)
- Protein-L-arginine + 2-Oxoglutarate + Oxygen <=> [Protein]-(3R)-3-hydroxy-L-arginine + Succinate + CO2 (R12645, EC 1.14.11.73)
- L-Isoleucine + 2-Oxoglutarate + Oxygen <=> 3(1)-Hydroxy-L-isoleucine + Succinate + CO2 (R12650, EC 1.14.11.74)
- 3(1)-Hydroxy-L-isoleucine + 2-Oxoglutarate + Oxygen <=> (4S)-31,4-Dihydroxy-L-isoleucine + Succinate + CO2 (R12651, EC 1.14.11.75)
- 3 Malonyl-CoA + 5 Methylmalonyl-CoA + 7 NADPH + 7 H+ <=> Protomycinolide IV + 8 CoA + 8 CO2 + 4 H2O + 7 NADP+ (R12660)
- L-Glutamate + 2-Oxoglutarate + Oxygen <=> (3R)-3-Hydroxy-L-glutamate + Succinate + CO2 (R12663, EC 1.14.11.76)
- C-Terminal [mycofactocin precursor peptide]-glycyl-L-valyl-L-tyrosine + S-Adenosyl-L-methionine <=> C-Terminal [mycofactocin precursor peptide]-glycyl-L-valyl-4-[2-aminoethenyl]phenol + CO2 + 5'-Deoxyadenosine + L-Methionine (R12724, EC 1.3.98.7)
- 3-Methylbutanoyl-CoA + Malonyl-[acyl-carrier protein] <=> 5-Methyl-3-oxohexanoyl-[acyl-carrier-protein] + CoA + CO2 (R12732, EC 2.3.1.300)
- 2-Methylpropanoyl-CoA + Malonyl-[acyl-carrier protein] <=> 4-Methyl-3-oxopentanoyl-[acyl-carrier-protein] + CoA + CO2 (R12733, EC 2.3.1.300)
- (S)-2-Methylbutanoyl-CoA + Malonyl-[acyl-carrier protein] <=> (4S)-4-Methyl-3-oxohexanoyl-[acyl-carrier-protein] + CoA + CO2 (R12734, EC 2.3.1.300)
- Lauroyl-CoA + Malonyl-[acyl-carrier protein] <=> 3-Oxotetradecanoyl-[acp] + CoA + CO2 (R12735, EC 2.3.1.301)
- CO2 + Hydrogen <=> Formate (R12754, EC 1.17.98.5, 1.17.98.-)
- L-Serine <=> Ethanolamine + CO2 (R12757, EC 4.1.1.-)
- Alkyl sulfate + 2-Oxoglutarate + Oxygen <=> Aldehyde + Succinate + CO2 + Sulfate (R12778, EC 1.14.11.77)
- 3-Epihydroxy-2'-deoxymugineic acid + 2-Oxoglutarate + Oxygen <=> 3-Epihydroxymugineic acid + Succinate + CO2 (R12826, EC 1.14.11.24)
- 22,26-Dihydroxycholesterol + 2-Oxoglutarate + Oxygen <=> 16alpha,22,26-Trihydroxycholesterol + Succinate + CO2 (R12848, EC 1.14.11.-)
- trans-Anhydromevalonate 5-phosphate <=> Isopentenyl phosphate + CO2 (R12895, EC 4.1.1.126)
- 1-Methylpyrrolinium + 2 Malonyl-CoA + H2O <=> 4-(1-Methyl-2-pyrrolidinyl)-3-oxobutanoate + 2 CoA + 2 CO2 + H+ (R12915, EC 2.3.1.74)
- 7,8-Diaminononanoate + CO2 <=> 8-Amino-7-(carboxyamino)nonanoate (R12933, EC 6.3.3.3)
- 8-Amino-7-oxononanoate + Protein lysine + CO2 <=> 8-Amino-7-(carboxyamino)nonanoate + [Protein]-(S)-2-amino-6-oxohexanoate (R12935, EC 2.6.1.121)
- N-Methyl carbamate ester + H2O <=> Alcohol + Methylamine + CO2 (R12942, EC 3.5.1.137)
- (8S)-8-Amino-7-oxononanoate + Protein lysine + CO2 <=> (7R,8S)-8-Amino-7-(carboxyamino)nonanoate + [Protein]-(S)-2-amino-6-oxohexanoate (R12948, EC 2.6.1.121)
- [Protein]-N6-[(2S,3R)-2-amino-8-carboxyoctan-3-yl]-L-lysine + CO2 + H2O + NADP+ <=> (7R,8S)-8-Amino-7-(carboxyamino)nonanoate + [Protein]-(S)-2-amino-6-oxohexanoate + NADPH + H+ (R12950, EC 2.6.1.121)
- [Protein]-N6-[(2S,3R)-2-amino-8-carboxyoctan-3-yl]-L-lysine + CO2 + H2O + NAD+ <=> (7R,8S)-8-Amino-7-(carboxyamino)nonanoate + [Protein]-(S)-2-amino-6-oxohexanoate + NADH + H+ (R12953, EC 2.6.1.121)
- Benzylmalonyl-CoA + Oxygen <=> (E)-Cinnamoyl-CoA + CO2 + Hydrogen peroxide (R12966, EC 1.3.3.17)
- 2-Oxoadipate + Oxygen <=> (R)-2-Hydroxyglutarate + CO2 (R13011, EC 1.13.11.93)
- (3R)-3-[(Carboxylmethyl)amino]fatty acid + 2-Oxoglutarate + Oxygen <=> (3R)-3-{[Carboxy(hydroxy)methyl]amino}fatty acid + Succinate + CO2 (R13012, EC 1.14.11.78)
- (3R)-3-{[Carboxy(hydroxy)methyl]amino}fatty acid + 2-Oxoglutarate + Oxygen <=> (3R)-3-Isocyanyl-fatty acid + Succinate + 2 CO2 + 2 H2O (R13013, EC 1.14.11.78)
- (3R)-3-[(Carboxylmethyl)amino]fatty acid + 2 2-Oxoglutarate + 2 Oxygen <=> (3R)-3-Isocyanyl-fatty acid + 2 Succinate + 3 CO2 + 2 H2O (R13014, EC 1.14.11.78)
- Protein histidine + 2-Oxoglutarate + Oxygen <=> [Protein]-(3S)-3-hydroxy-L-histidine + Succinate + CO2 (R13015, EC 1.14.11.79)
- 5-Hydroxy-5-(4-hydroxyphenyl)-3-oxopentanoate <=> 4-Hydroxy-4-(4-hydroxyphenyl)-butan-2-one + CO2 (R13078)
- Alphitonin + 2 H2O <=> 3,4-Dihydroxyphenylacetate + Phloroglucinol + CO2 + 2 H+ (R13085)
- 5-Hydroxymethylcytosine in DNA + 2-Oxoglutarate + Oxygen <=> 5-Formylcytosine in DNA + Succinate + CO2 + H2O (R13108, EC 1.14.11.80)
- 5-Formylcytosine in DNA + 2-Oxoglutarate + Oxygen <=> 5-Carboxycytosine in DNA + Succinate + CO2 (R13109, EC 1.14.11.80)
- Cyclopeptine + 2-Oxoglutarate + Oxygen <=> Dehydrocyclopeptine + Succinate + CO2 + H2O (R13110, EC 1.14.11.81)
- Dehydrocyclopeptine + 2-Oxoglutarate + Oxygen <=> (-)-Cyclopenine + Succinate + CO2 (R13111, EC 1.14.11.81)
- 5-Dehydro-6-demethoxyfumagillol + 2-Oxoglutarate + Oxygen <=> 5-Dehydro-6-demethoxy-6-hydroxyfumagillol + Succinate + CO2 (R13122, EC 1.14.11.82)
- 2-Oxoadipate + Thiamin diphosphate <=> 4-Carboxy-1-hydroxybutyryl-ThPP + CO2 (R13166, EC 1.2.4.-)
- 6 CO2 + 6 H2O <=> alpha-D-Glucose + 6 Oxygen (R13204)
- 9 ATP + 6 NADPH + 3 CO2 + 5 H2O + 6 H+ <=> 9 ADP + 6 NADP+ + D-Glyceraldehyde 3-phosphate + 8 Orthophosphate (R13205)
- 3 ATP + NADPH + 3 CO2 + HCO3- + NADH + 4 Reduced ferredoxin + Hydroquinone + 6 H+ <=> 3 ADP + NADP+ + Oxaloacetate + 3 Orthophosphate + NAD+ + 4 Oxidized ferredoxin + Quinone + H2O (R13206)
- 3 ATP + NADPH + 4 CO2 + NADH + 4 Reduced ferredoxin + Hydroquinone + 6 H+ <=> 2 ADP + AMP + NADP+ + Oxaloacetate + 2 Orthophosphate + Diphosphate + NAD+ + 4 Oxidized ferredoxin + Quinone (R13207)
- ATP + 2 NADPH + 2 CO2 + CoA + NADH + 2 Reduced ferredoxin + 5 H+ <=> ADP + 2 NADP+ + Acetyl-CoA + Orthophosphate + NAD+ + 2 Oxidized ferredoxin + 2 H2O (R13208)
- 3 ATP + 2 NADPH + 2 CO2 + CoA + 2 Reduced ferredoxin + Hydroquinone + H2O + 4 H+ <=> ADP + 2 AMP + 2 NADP+ + Acetyl-CoA + 3 Orthophosphate + Diphosphate + 2 Oxidized ferredoxin + Quinone (R13210)
- 3 ATP + NADPH + 3 CO2 + HCO3- + 2 NADH + 4 Reduced ferredoxin + 7 H+ <=> 3 ADP + NADP+ + Oxaloacetate + 3 Orthophosphate + 2 NAD+ + 4 Oxidized ferredoxin + H2O (R13222)
- 4-Carboxy-3-alkylbut-2-enoyl-[acyl-carrier protein] <=> 3-Alkylbut-2-enoyl-[acyl-carrier protein] + CO2 (R13225, EC 4.1.1.125)
- Carbendazim + H2O <=> 2-Aminobenzimidazole + CO2 + Methanol (R13238, EC 3.1.1.122)
- N-(1H-1,3-Benzodiazol-2-yl)carbamate <=> 2-Aminobenzimidazole + CO2 (R13240, EC 3.1.1.122)
- Acetyl-CoA + n Malonyl-CoA + n NADPH + n NADH + 2n H+ <=> Very-long-chain acyl-CoA + n CoA + n CO2 + n NADP+ + n NAD+ + n H2O (R13255, EC 2.3.1.-)
- Long-chain acyl-CoA + Malonyl-[acyl-carrier protein] <=> Long-chain 3-oxoacyl-[acyl-carrier protein] + CoA + CO2 (R13257, EC 2.3.1.301)
- Long-chain acyl-[acyl-carrier protein] + Malonyl-[acyl-carrier protein] <=> Long-chain 3-oxoacyl-[acyl-carrier protein] + CO2 + Acyl-carrier protein (R13258, EC 2.3.1.293)
- Very-long-chain acyl-[acyl-carrier protein] + Malonyl-[acyl-carrier protein] <=> Very-long-chain 3-oxoacyl-[acyl-carrier protein] + CO2 + Acyl-carrier protein (R13262, EC 2.3.1.293)
- Ultra-long-chain mono-unsaturated acyl-[acyl-carrier protein] + Malonyl-[acyl-carrier protein] <=> Ultra-long-chain mono-unsaturated 3-oxo-fatty acyl-[acyl-carrier protein] + CO2 + Acyl-carrier protein (R13266, EC 2.3.1.293)
- Ultra-long-chain di-unsaturated acyl-[acyl-carrier protein] + Malonyl-[acyl-carrier protein] <=> Ultra-long-chain di-unsaturated 3-oxo-fatty acyl-[acyl-carrier protein] + CO2 + Acyl-carrier protein (R13270, EC 2.3.1.294)
- Meromycoloyl-[acp] + Very-long-chain alpha-carboxyacyl-CoA + alpha,alpha-Trehalose <=> Trehalose mycolic-beta-ketoester + CoA + CO2 + Acyl-carrier protein (R13275)
- N1-[(S)-3-amino-3-carboxypropyl]agmatine <=> N1-(3-Aminopropyl)agmatine + CO2 (R13284, EC 4.1.1.127)
- L-Arginine + 2 H2O <=> L-Ornithine + CO2 + 2 Ammonia (R13308, EC 3.5.3.27)
- 17-Dehydropreakuammicine + H2O <=> Norfluorocurarine + Methanol + CO2 (R13330, EC 3.1.1.123)
- Prestrychnine <=> Strychnine + CO2 + H2O (R13336)
- Prestrychnine <=> Isostrychnine + CO2 + H2O (R13337)
- UDP-N-acetyl-2-amino-2-deoxy-D-glucuronate <=> UDP-N-acetyl-alpha-D-xylosamine + CO2 (R13350, EC 4.1.1.128)
- 1'-Carboxy-chondrochloren A + FAD <=> Chondrochloren A + CO2 + FADH2 (R13351, EC 4.1.1.129)
- 1'-Carboxy-chondrochloren B + FAD <=> Chondrochloren B + CO2 + FADH2 (R13352, EC 4.1.1.129)
- L-Cysteine + 2 Oxygen <=> 2-Oxoethane-1-sulfonamide + CO2 + H2O (R13404, EC 1.13.11.95)
- L-Cysteine + Oxygen <=> (Z)-(2-Aminovinyl)sulfanolate + CO2 + H2O (R13405, EC 1.13.11.95)
- 4-Methyl-2-oxopentanoate + Malonyl-[acyl-carrier protein] + Protein N6-(lipoyl)lysine <=> 5-Methyl-3-oxohexanoyl-[acyl-carrier-protein] + [Protein]-N6-[(R)-dihydrolipoyl]-L-lysine + 2 CO2 (R13437, EC 2.3.1.328)
- 2-Polyprenylphenol + Prephenate + Acceptor <=> 2-Polyprenyl-6-hydroxyphenol + Phenylpyruvate + CO2 + Reduced acceptor (R13439, EC 1.97.1.15)
- 2-Polyprenyl-6-methoxyphenol + Prephenate + Acceptor <=> 2-Methoxy-6-all-trans-polyprenyl-1,4-benzoquinol + Phenylpyruvate + CO2 + Reduced acceptor (R13440, EC 1.97.1.15)
- 5-Methoxy-2-methyl-3-(all-trans-polyprenyl)benzene-1,4-diol + Prephenate + Acceptor <=> 3-Demethylubiquinol + Phenylpyruvate + CO2 + Reduced acceptor (R13441, EC 1.97.1.15)
- 5,20-Epoxytax-11-ene-4alpha,9alpha-diol + 2-Oxoglutarate + Oxygen <=> 4-Hydroxy-4alpha,5beta-5,20-epoxytax-11-en-9-one + Succinate + CO2 + H2O (R13443, EC 1.14.20.16)
- 2 Malonyl-CoA + H2O <=> 3-Oxoglutarate + 2 CoA + CO2 (R13516, EC 2.3.1.333)
- Ecgonone <=> Tropinone + CO2 (R13543)
- 1-Methylpyrrolinium + 3-Oxoglutarate <=> 4-(1-Methyl-2-pyrrolidinyl)-3-oxobutanoate + CO2 + H+ (R13544)
- 5,20-Epoxy-9alpha-hydroxytaxa-11-en-4alpha-yl acetate + 2-Oxoglutarate + Oxygen <=> 5,20-Epoxy-9-oxotaxa-11-en-4alpha-yl acetate + Succinate + CO2 + H2O (R13551, EC 1.14.20.16)
- 8-Dehydroxythienamycin + 2-Oxoglutarate + Oxygen <=> Thienamycin + Succinate + CO2 (R13553, EC 1.14.20.-)
- (11R)-Methyl carlactonoate + 2-Oxoglutarate + Oxygen <=> (11R)-Hydroxymethyl carlactonoate + Succinate + CO2 (R13562, EC 1.14.11.-)

Pathways:
- Arginine biosynthesis (map00220)
- Purine metabolism (map00230)
- Glycine, serine and threonine metabolism (map00260)
- Chlorocyclohexane and chlorobenzene degradation (map00361)
- Chloroalkane and chloroalkene degradation (map00625)
- Glyoxylate and dicarboxylate metabolism (map00630)
- Methane metabolism (map00680)
- Carbon fixation in photosynthetic organisms (map00710)
- Carbon fixation pathways in prokaryotes (map00720)
- Lipoic acid metabolism (map00785)
- Atrazine degradation (map00791)
- Nitrogen metabolism (map00910)
- Metabolic pathways (map01100)
- Biosynthesis of secondary metabolites (map01110)
- Microbial metabolism in diverse environments (map01120)
- Carbon metabolism (map01200)
- Biosynthesis of amino acids (map01230)
- Proximal tubule bicarbonate reclamation (map04964)
- Collecting duct acid secretion (map04966)
- Salivary secretion (map04970)
- Gastric acid secretion (map04971)
- Pancreatic secretion (map04972)
- Carbohydrate digestion and absorption (map04973)
- Protein digestion and absorption (map04974)
- Bile secretion (map04976)

Modules:
- Reductive pentose phosphate cycle (Calvin cycle) (M00165)
- CAM (Crassulacean acid metabolism), dark (M00168)
- CAM (Crassulacean acid metabolism), light (M00169)
- C4-dicarboxylic acid cycle, phosphoenolpyruvate carboxykinase type (M00170)
- C4-dicarboxylic acid cycle, NAD - malic enzyme type (M00171)
- C4-dicarboxylic acid cycle, NADP - malic enzyme type (M00172)
- Reductive acetyl-CoA pathway (Wood-Ljungdahl pathway) (M00377)
- Acetyl-CoA pathway, CO2 => acetyl-CoA (M00422)
- Methanogenesis, CO2 => methane (M00567)
- Glycine cleavage system (M00621)
- Ornithine-ammonia cycle (M00978)

Comment:
- Same as: D00004

Cross-references:
- CAS: 124-38-9
- PubChem: 3313
- ChEBI: 16526
- PDB-CCD: CO2[PDBj]
- J-GLOBAL: J43.600C
